7 reactions in ModelSEED biochemistry, ordered through shared intermediates.

1. RXN-621.c (rxn24135): NADH + O2 + H+ + Dibenzothiophene => H2O + NAD + DBTO. EC 1.14.13.-
2. RXN-622.c (rxn24136): NADH + O2 + H+ + DBTO => H2O + NAD + DBTO2. EC 1.14.13.-
3. RXN-623.c (rxn24138): 2 NADH + O2 + H+ + DBTO2 => H2O + 2 NAD + 2'-Hydroxybiphenyl-2-sulfinate. EC 1.14.13.-
4. 2'-hydroxybiphenyl-2-sulfinate sulfohydrolase (rxn05060): H2O + 2'-Hydroxybiphenyl-2-sulfinate => Sulfite + 2-Biphenylol. EC 3.13.1.3
5. unnamed reaction (rxn41663): O2 + FMNH2 + Dibenzothiophene => H2O + FMN + DBTO
6. unnamed reaction (rxn48049): O2 + FMNH2 + DBTO => H2O + FMN + DBTO2
7. unnamed reaction (rxn42153): O2 + 2 FMNH2 + DBTO2 => H2O + 2 FMN + H+ + 2'-Hydroxybiphenyl-2-sulfinate. EC 1.14.14.22

Name of this MetaCyc pathway: dibenzothiophene desulfurization
Classes: Aromatic Compound Degradation; Degradation/Utilization/Assimilation